iSFxv_1172: Valine, Leucine, and Isoleucine Metabolism
Organism: Shigella flexneri 2002017
15 reactions and 14 genes.

1. Acetolactate synthase (ACLS), EC 2.2.1.6
   H+ + 2 Pyruvate => (S)-2-Acetolactate + CO2  (cytosol)
   Genes: (ilvN [SFxv_4123] and ilvB [SFxv_4122]) or (ilvI [SFxv_0076] and ilvH [SFxv_0077])

2. Ketol-acid reductoisomerase (2,3-dihydroxy-3-methylbutanoate) (KARA1), EC 1.1.1.86, 1.1.1.383
   (R)-2,3-Dihydroxy-3-methylbutanoate + NADP+ <=> (S)-2-Acetolactate + H+ + NADPH  (cytosol)
   Genes: ilvC [SFxv_4194]

3. Dihydroxy-acid dehydratase (2,3-dihydroxy-3-methylbutanoate) (DHAD1), EC 4.2.1.9
   (R)-2,3-Dihydroxy-3-methylbutanoate => 3-Methyl-2-oxobutanoate + H2O  (cytosol)
   Genes: ilvD [SFxv_4192]

4. 2-isopropylmalate synthase (IPPS), EC 2.3.3.13
   3-Methyl-2-oxobutanoate + Acetyl-CoA + H2O => 3-Carboxy-3-hydroxy-4-methylpentanoate + CoA + H+  (cytosol)
   Genes: leuA [SFxv_0073]

5. 2-isopropylmalate hydratase (IPPMIb), EC 4.2.1.33
   2-Isopropylmaleate + H2O <=> 3-Carboxy-3-hydroxy-4-methylpentanoate  (cytosol)
   Genes: leuD [SFxv_0070] and leuC [SFxv_0071]

6. Valine transaminase (VALTA), EC 2.6.1.42, 2.6.1.6
   2-Oxoglutarate + L-Valine <=> 3-Methyl-2-oxobutanoate + L-Glutamate  (cytosol)
   Genes: ilvE [SFxv_4191]

7. Isoleucine transaminase (ILETA), EC 2.6.1.42
   2-Oxoglutarate + L-Isoleucine <=> (S)-3-Methyl-2-oxopentanoate + L-Glutamate  (cytosol)
   Genes: ilvE [SFxv_4191]

8. Leucine transaminase (irreversible) (LEUTAi), EC 2.6.1.42, 2.6.1.6, 2.6.1.67
   4-Methyl-2-oxopentanoate + L-Glutamate => 2-Oxoglutarate + L-Leucine  (cytosol)
   Genes: ilvE [SFxv_4191] or tyrB [SFxv_4527]

9. 3-isopropylmalate dehydrogenase (IPMD), EC 1.1.1.85
   3-Carboxy-2-hydroxy-4-methylpentanoate + NAD+ => 3-Carboxy-4-methyl-2-oxopentanoate + H+ + NADH  (cytosol)
   Genes: leuB [SFxv_0072]

10. 2-Oxo-4-methyl-3-carboxypentanoate decarboxylation (OMCDC), EC 1.1.1.85
   3-Carboxy-4-methyl-2-oxopentanoate + H+ => 4-Methyl-2-oxopentanoate + CO2  (cytosol)
   Genes: none (spontaneous)

11. 3-isopropylmalate dehydratase (IPPMIa), EC 4.2.1.33
   3-Carboxy-2-hydroxy-4-methylpentanoate <=> 2-Isopropylmaleate + H2O  (cytosol)
   Genes: leuD [SFxv_0070] and leuC [SFxv_0071]

12. L-threonine deaminase (THRD_L), EC 4.3.1.19
   L-Threonine => 2-Oxobutanoate + Ammonium  (cytosol)
   Genes: tdcB [SFxv_3464] or ilvA [SFxv_4193]

13. 2-aceto-2-hydroxybutanoate synthase (ACHBS), EC 2.2.1.6
   2-Oxobutanoate + H+ + Pyruvate => (S)-2-Aceto-2-hydroxybutanoate + CO2  (cytosol)
   Genes: (ilvN [SFxv_4123] and ilvB [SFxv_4122]) or (ilvI [SFxv_0076] and ilvH [SFxv_0077])

14. Ketol-acid reductoisomerase (2-Acetolactate) (KARA2), EC 1.1.1.86
   (S)-2-Aceto-2-hydroxybutanoate + H+ + NADPH <=> (R)-2,3-Dihydroxy-3-methylpentanoate + NADP+  (cytosol)
   Genes: ilvC [SFxv_4194]

15. Dihydroxy-acid dehydratase (2,3-dihydroxy-3-methylpentanoate) (DHAD2), EC 4.2.1.9
   (R)-2,3-Dihydroxy-3-methylpentanoate => (S)-3-Methyl-2-oxopentanoate + H2O  (cytosol)
   Genes: ilvD [SFxv_4192]

Genes: ilvN, ilvB, ilvI, ilvH, ilvD, ilvE, leuB, leuD, leuC, leuA, ilvC, tyrB, tdcB, ilvA